Organism: Homo sapiens
EC: 2.7.11.1
General function: Involved in protein serine/threonine kinase activity
Specific function: Serine/threonine kinase that may play a role in mediating the growth-factor and stress induced activation of the transcription factor CREB
Domains: Pkinase (PF00069), Pkinase_C (PF00433)

Associated metabolites:
Magnesium; Adenosine triphosphate; ADP

Gene Ontology:
Function: protein kinase activity; adenyl nucleotide binding; adenyl ribonucleotide binding; atp binding; magnesium ion binding; protein serine/threonine kinase activity; cation binding; nucleoside binding; kinase activity; transferase activity, transferring phosphorus-containing groups; transferase activity; purine nucleoside binding; metal ion binding; binding; catalytic activity; ion binding
Process: signal transmission; protein amino acid phosphorylation; intracellular protein kinase cascade; signal transmission via phosphorylation event; phosphate metabolic process; metabolic process; cellular metabolic process; phosphorus metabolic process; signaling process; phosphorylation

References:
PMID 14702039, PMID 15489334, PMID 18669648, PMID 19690332, PMID 18691976, PMID 19369195, PMID 17081983, PMID 17924679, PMID 15772651, PMID 16964243, PMID 16959974, PMID 19007248, PMID 17344846, PMID 17192257, PMID 8141249, PMID 12777533, PMID 7813820, PMID 17213202, PMID 8955270, PMID 9837815, PMID 10094187

Protein: Ribosomal protein S6 kinase alpha-3 (gene RPS6KA3, UniProt P51812, HMDBP01443); also called 90 kDa ribosomal protein S6 kinase 3, ISPK-1, Insulin-stimulated protein kinase 1, MAP kinase-activated protein kinase 1b, MAPK-activated protein kinase 1b, MAPKAP kinase 1b, MAPKAPK-1b, RSK-2, Ribosomal S6 kinase 2, S6K-alpha-3, p90-RSK 3, p90RSK3, pp90RSK2